Pathway figure: Cu/Zn Superoxide Dismutase (Sod1) regulates the canonical Wnt signaling pathway
Paper: Cu/Zn Superoxide Dismutase (Sod1) regulates the canonical Wnt signaling pathway. Bindu Chandrasekharan, et al. Biochem Biophys Res Commun. ;534:720-726. PMC7785591, F1
Candidate Homo sapiens genes, from OCR of the figure and alias matching: CTNNB1, LRP5, LRP6, SOD1
Candidate Mus musculus genes, from OCR of the figure and alias matching: Ctnnb1, Lrp5, Lrp6, Sod1, Ng

Caption: Comparison of (a) glucose sensing in Baker’s yeast (Saccharomyces cerivisaie) and (b) Wnt signaling in humans, with an emphasis on the respective roles of Sod1 and plasma membrane casein kinase homologs, Yck1/Yck2 (yeast) and CK1γ (humans). See text for a detailed description of the two pathways.
